Lhx6 (MGI:MGI:1306803)
Organism: Mus musculus
Type: Gene Ontology causal activity model

Annotated activities:
- Lhx6 acts causally upstream of or within cerebral cortex GABAergic interneuron migration (occurs in cerebral cortex; results in movement of GABAergic neuron) [mutant phenotype: PMID 17376969]
- Lhx6 acts causally upstream of or within forebrain neuron fate commitment (occurs in cerebral cortex; results in commitment to inhibitory interneuron) [genetic interaction: PMID 18339674]
- Lhx6 acts causally upstream of or within cerebral cortex tangential migration (occurs in cerebral cortex; results in movement of GABAergic neuron) [mutant phenotype: PMID 17376969]
- Lhx6 acts causally upstream of or within forebrain neuron development (occurs in forebrain; results in development of cholinergic neuron) [genetic interaction: PMID 15217369]
- Lhx6 acts causally upstream of or within cerebral cortex radially oriented cell migration (occurs in cerebral cortex; results in movement of GABAergic neuron) [mutant phenotype: PMID 17376969]
- Lhx6 acts causally upstream of or within cell maturation (occurs in cerebral cortex; results in maturation of GABAergic neuron) [mutant phenotype: PMID 17376969]
- Lhx6 acts causally upstream of or within cerebral cortex neuron differentiation (occurs in cerebral cortex; results in acquisition of features of inhibitory interneuron) [genetic interaction: PMID 18339674]
Other statements:
- Lhx6 (located in nucleus (part of cerebral cortex)) [direct assay: PMID 17376969]